Reaction: 3 NADPH + 3 O2 + Heme c <-> 3 H2O + 3 NADP+ + Fe2+ + Carbon monoxide + Biliverdin c (SABIO-RK)
MetaNetX Reaction: MNXR131742

Bos taurus: heme oxygenase (EC 1.14.14.18), HMOX1 (Q5E9F2). Source: The oxidative degradation of heme c by the microsomal heme oxygenase system (PMID 6806285).
  Heme c + NADPH + O2 => Biliverdin c + H2O + Fe2+ + Carbon monoxide + NADP+; tissue spleen; rate law Michaelis-Menten; pH 7.5, 37 °C; Km(Heme c) 2.9e-05 M, concentration(NADPH) 0.0008 M, Vmax 4.944e-11 mol/s, concentration(unknown compound) 0.001 katal l^-1, concentration(Heme c) 2.5e-06 to 8e-05 M